Reaction: Acetyl-CoA + Dihydrolipoamide <-> Coenzyme A + S-Acetyldihydrolipoamide (SABIO-RK)
MetaNetX Reaction: MNXR145930
Rhea Reaction: 33154
MetaCyc Reaction: DIHYDLIPACETRANS-RXN

Bos taurus: dihydrolipoyllysine-residue (2-methylpropanoyl)transferase (EC 2.3.1.168), DBT (P11181). Source: Catalytic and structural properties of the dihydrolipoyl transacylase component of bovine branched-chain alpha-keto acid dehydrogenase (PMID 6746648).
  - Dihydrolipoamide + Acetyl-CoA => Coenzyme A + S-Acetyldihydrolipoamide; tissue kidney; rate law Random Bi Bi; pH 7.4, 37 °C; concentration(Dihydrolipoamide) 0.002 M, Km(Acetyl-CoA) 0.00011 M
Enterococcus faecalis: dihydrolipoyllysine-residue acetyltransferase (EC 2.3.1.12), aceF (Q835M2). Source: Isolation and characterisation of the pyruvate dehydrogenase complex of anaerobically grown Enterococcus faecalis NCTC 775 (PMID 1730230).
  - Acetyl-CoA + Dihydrolipoamide => S-Acetyldihydrolipoamide + Coenzyme A; rate law Michaelis-Menten; pH 7.5, 25 °C; Km(Dihydrolipoamide) 0.005 M, Vmax 0.00085 katal g^-1, concentration(Dihydrolipoamide) 0 to 0.004 M
Pelobacter carbinolicus: dihydrolipoyllysine-residue acetyltransferase (EC 2.3.1.12), Q7M0X6. Source: Purification and characterization of acetoin:2,6-dichlorophenolindophenol oxidoreductase, dihydrolipoamide dehydrogenase, and dihydrolipoamide acetyltransferase of the Pelobacter carbinolicus acetoin dehydrogenase enzyme system (PMID 1898934).
  - Dihydrolipoamide + Acetyl-CoA => Coenzyme A + S-Acetyldihydrolipoamide; rate law Michaelis-Menten; pH 7.4, 30 °C; concentration(Dihydrolipoamide) 0 to 0.004 M, Km(Dihydrolipoamide) 0.0022 M, concentration(unknown compound) 0.0028 mg/ml